Possible Homo sapiens genes, matched automatically to the figure's text: NPS, KEAP1, CYP17A1, IL1B

Caption: Schematic representation of possible mechanisms of La2O3 NPs contributing to the apoptosis of testes tissues.
Paper: La2O3 Nanoparticles Induce Reproductive Toxicity Mediated by the Nrf-2/ARE Signaling Pathway in Kunming Mice. Lu Yuan, et al. Int J Nanomedicine. 2020;15:3415-3431. PMC7236057, F8
Pathway figure: Possible mechanisms of La2O3 NPs contributing to the apoptosis of testes tissues
